Cytidine
Sus scrofa, Comparative Toxicogenomics Database, MeSH D003562

Effects on cell and tissue processes:
- [deoxynivalenol affects ribonucleoside metabolic process] which affects the abundance of Cytidine, in Jejunum, Enterocytes, Cell Line (PMID 37257635)
